Candidate Homo sapiens genes, from OCR of the figure and alias matching: TERT, DKC1, MYBL2, TOP2A, CDKN2C, CCNA2, FOXM1, ZWILCH, DIAPH3, CCNB1, CENPE, KIF2C, NEK9, KIF23, SMC4, CENPA, KIF20A, DBF4, NCAPH, CENPN, KIF18A, KIF15, AURKA, BORA, NEK2, ECT2
Candidate Mus musculus genes, from OCR of the figure and alias matching: Tert, Dkc1, Mybl2, Top2a, Cdkn2c, Ccna2, Foxm1, Zwilch, Diaph3, Ccnb1, Cenpe, Kif2c, Nek9, Kif23, Smc4, Cenpa, Kif20a, Dbf4, Ncaph, Cenpn, Kif18a, Kif15, Aurka, Bora, Nek2, Ect2

Caption: Correlations between protein products of up-regulated genes. Cell cycle (red), cellular senescence (green), and P53 (blue) signaling pathway
Paper: Molecular pathways in glioblastoma-derived stem cells to identify effective drug agents: A bioinformatics study. Tahereh Mirzaei, et al. J Family Med Prim Care. 2022 Jun;11(6):2856-2864. PMC9480797, F3
Pathway figure: Molecular pathways in glioblastoma-derived stem cells to identify effective drug agents: A bioinformatics study
